FAM120C: innate immunity interactions
Curated in InnateDB. Organism: Homo sapiens.

ISG15 interacts with FAM120C (physical association). affinity chromatography technology, PMID 16009940; unspecified method, epithelial cell, cervical cancer cell line, PMID 16009940